RXRbeta-LXRalpha nuclear hormone receptor complex
Organism: Homo sapiens
Complex Portal accession: CPX-716
Also called: NR2B2-NR1H3 complex
Assembly: Heterodimer

Member of the nuclear receptor (NR) family of ligand-regulated transcription factor complexes controlling the expression of numerous genes with a role in cellular differentiation, proliferation and apoptosis. Liver X receptors (LXR) function as transcription factors that mediate cholesterol, glucose and lipid metabolism and reverse cholesterol transport. The 9-cis retinoic acid receptor (retinoid X receptor, RXR) is an important member of the nuclear receptor family because it forms heterodimers with many other receptors, including the all-trans retinoic acid receptor (RAR). The effects of ligands on LXR, RXR, and other NRs are mediated through the ligand-binding domain (LBD). Upon ligand binding, the LBD undergoes a conformational change that results in the release of corepressors, the recruitment of coactivators, and the activation of transcription.

Properties: All RXR heterodimers cooperatively bind response elements composed of two hexameric half-sites arranged in a direct repeat configuration with characteristic inter‐half‐site spacings of 1-5 base-pairs (known as DR1-DR5, respectively), giving the complex specificity for a 12-mer motif. DR motifs are asymmetric and can be read in one direction only. RXR and partner NR first dimerize, then bind to the DNA which involves polar functional groups in the minor grooves of DNA, as well as a well-ordered hydration spine associating with the DNA structure. A minor groove compression at the protein-protein junction is also electrostatically favorable. RXR-LXR complexes preferentially bind DR4. RXR and partner NR first dimerize, then bind to the DNA which involves polar functional groups in the minor grooves of DNA, as well as a well-ordered hydration spine associating with the DNA structure. A minor groove compression at the protein-protein junction is also electrostatically favorable. The LBDs share a common, mainly alpha-helical, fold that embeds a hydrophopic ligand-binding pocket. Ligands can affect the conformation of the ligand-dependent activation function 2 (AF-2) residing in the C-terminal alpha helix. An agonist allows this alpha helix to cover the ligand-binding pocket, thereby providing one of the sides in the coactivator-binding pocket. Conversely, an antagonist induces a conformation change blocking the coactivator-binding site and/or leading to recruitment of corepressors.

Gene Ontology: positive regulation of transcription from RNA polymerase II promoter (GO:0045944); hormone-mediated signaling pathway (GO:0009755); retinoic acid binding (GO:0001972); DNA-binding transcription factor activity, RNA polymerase II-specific (GO:0000981); mRNA transcription from RNA polymerase II promoter (GO:0042789); retinoic acid-responsive element binding (GO:0044323); oxysterol binding (GO:0008142); RNA polymerase II transcription factor complex (GO:0090575)

Components:
- RXRB (Retinoic acid receptor RXR-beta, UniProt P28702), 1 copy
- NR1H3 (Oxysterols receptor LXR-alpha, UniProt Q13133), 1 copy

Ligands: 9-cis-retinoic acid (CHEBI:50648); oxysterol (CHEBI:53030)
Evidence: physical interaction evidence used in manual assertion (ECO:0000353); intact:EBI-10547490
References: PMID 25271621, PMID 27011007